MEF2A: pathway-derived functional interactions
Reactome functional interaction network. Organism: Homo sapiens.

- MEF2A acts on [expression control] ADTRP, AFAP1L2, AGR2, ALOX15B, ALOX5AP, APP, ASCL1, AURKB, BCL2A1, BCLAF1, BHLHE40, BLK, CASP14, CCL3, CCNK, CD74, CDKL1, CEACAM5, CEACAM6, CFLAR, CHD6, CIITA, CPAP, CPNE5, CSF2, CXCR3, DDX17, DEAF1, DENND4A, DMRT2, DRAM2, DUSP22, EGR2, EHF, EPGN, EVL, FCER2, FCRLA, FGR, G0S2, GATA3, GFI1, GPR65, GRHL3, GSC, GTF2I, HCAR2, HDAC9, HLA-DRB1, HOXC5, HOXC6, ICAM3, IFI27, IKZF3, IL1A, IL1B, IL2RG, IL4I1, IRF2, IRF6, IRX4, ITGAX, JUN, JUP, KLC3, KLF6, KRTDAP, LGALS7, LITAF, MAP3K5, MBD1, MSX2, MYL2, NCOA3, NEK6, NFKBIZ, NFX1, NONO, NPNT, PERP, PKP1, PLA2G10, PLCG2, POU2F2, PPP1R13B, PPP1R15A, PRMT1, PRNP, PTPN6, PTPRC, RDX, RECQL5, RHOH, RPS6KB1, RUNX3, SDR16C5, SEMA3C, SEMA3E, SEMA7A, SERPINE2, SKAP1, SMG9, SPDEF, SPIB, SRCAP, TBX21, TDRD1, THBS1, TLR6, TLR7, TP53AIP1, TP63, TRAF1, TRAF3, TRIM69, VGLL1, WWOX, YAP1, YARS1, ZBTB32, ZFP36L1, ZNF365.
- MEF2A is acted on by [activation, catalysis, same complex, shared input] MAPK11, MAPK14.
- MEF2A is acted on by [catalysis, same complex, shared input] MAPK12.
- MEF2A is acted on by [catalysis] MAPK7.
- MEF2A is acted on by [expression control] E2F6, MEF2C.
- MEF2A is functionally linked, without direction, to [same complex, shared input] MYF5, MYF6, MYOD1, MYOG, TCF3.